Organism: Homo sapiens

Subunits:
Interferon regulatory factor 3 (IRF3, UniProt Q14653). Key transcriptional regulator of type I interferon (IFN)-dependent immune responses which plays a critical role in the innate immune response against DNA and RNA viruses. Regulates the transcription of type I IFN genes (IFN-alpha and IFN-beta) and IFN-stimulated genes (ISG) by binding to an interferon-stimulated response element (ISRE) in their promoters. Acts as a more potent activator of the IFN-beta (IFNB) gene than the IFN-alpha (IFNA) gene and plays a critical role in both the early and late phases of the IFNA/B gene induction. Found in an inactive form in the cytoplasm of uninfected cells and following viral infection, double-stranded RNA (dsRNA), or toll-like receptor (TLR) signaling, is phosphorylated by IKBKE and TBK1 kinases. This induces a conformational change, leading to its dimerization and nuclear localization and association with CREB binding protein (CREBBP) to form dsRNA-activated factor 1 (DRAF1), a complex which activates the transcription of the type I IFN and ISG genes. Can activate distinct gene expression programs in macrophages and can induce significant apoptosis in primary macrophages.
Cbp/p300-interacting transactivator 2 (CITED2, UniProt Q99967). Transcriptional coactivator of the p300/CBP-mediated trancription complex. Acts as a bridge, linking TFAP2 transcription factors and the p300/CBP transcriptional coactivator complex in order to stimulate TFAP2-mediated transcriptional activation. Positively regulates TGF-beta signaling through its association with the SMAD/p300/CBP-mediated transcriptional coactivator complex. Stimulates the peroxisome proliferator-activated receptors PPARA transcriptional activity. Enhances estrogen-dependent transactivation mediated by estrogen receptors. Acts also as a transcriptional corepressor; interferes with the binding of the transcription factors HIF1A or STAT2 and the p300/CBP transcriptional coactivator complex. Participates in sex determination and early gonad development by stimulating transcription activation of SRY. Plays a role in controlling left-right patterning during embryogenesis; potentiates transcriptional activation of NODAL-mediated gene transcription in the left lateral plate mesoderm (LPM). Plays an essential role in differentiation of the adrenal cortex from the adrenogonadal primordium (AGP); stimulates WT1-mediated transcription activation thereby up-regulating the nuclear hormone receptor NR5A1 promoter activity. Associates with chromatin to the PITX2 P1 promoter region.

Enzyme or complex: IRF3-CBP complex